Signaling by activated point mutants of FGFR1

Organism: Homo sapiens
Source: Reactome R-HSA-1839122

Parent pathway: FGFR1 mutant receptor activation

Unlike FGFR2 and FGFR3, FGFR1 appears not to be a frequent target of activating point mutations (reviewed in Wesche, 2011; Turner and Grose, 2010). Germline point mutations at residue P252 have been identified in Pfeiffer syndrome (reviewed in Webster and Donoghue, 1997; Burke, 1998; Cunningham, 2007) while mutation of the same residue arising somatically has been identified in melanoma and lung cancer (Ruhe, 2007; Davies, 2005). Two kinase domain mutations have been characterized in glioblastoma (Rand, 2005; Network TCGA, 2008), both at positions that are also mutated in an autosomal disorder in one of the FGFR family members (Muenke, 1994; Bellus, 1995a; Bellus, 2000; Tavormina, 1995a; Tavormina, 1999).
Evidence (PubMed): 10053006, 11055896, 16186508, 18056464, 7874169, 7670477, 17552943, 16140923, 21711248, 9538690, 7773297, 18772890, 20094046, 9154000

Steps in order:

(1) FGFR1c P252X mutants bind ligand with enhanced affinity
The missense mutation C775G in exon 5 of FGFR1 encodes a Pro252R gain-of-function mutation that causes Pfeiffer syndrome, an autosomal dominant disorder characterized by premature fusion of bones in the skull and syndactyly of the hands and feet (Muenke, 1994). FGFR1 P252R binds to FGF1, FGF2, FGF4, and FGF6 with 2-5 fold-enhanced affinity, and with 30-fold affinity to FGF9. The enhanced ligand-affinity of the mutant receptor is the result of an additional set of ligand-receptor hydrogen bonds; in particular for FGF9, the additional receptor contacts are thought to compete with FGF9 autoinhibitory dimerization (Ibrahimi, 2004a). The increase in ligand-binding affinity in the absence of an expansion of ligand binding range is thought to account for the milder limb phenotype of Pfeiffer syndrome relative to FGFR2-mediated Apert syndrome (Yu, 2000; Ibrahimi, 2004b).
Somatic mutations in FGFR1 at P252 have also been identified in melanoma (P252S; Ruhe, 2007) and in lung cancer (P252T; Davies, 2005). Based on analogy to the FGFR1 P252R mutation that is found in Pfeiffer syndrome, these mutations are also predicted to increase the ligand-binding affinity of the receptor and to result in increased signaling, although this remains to be directly demonstrated for the S/T alleles (Ibrahimi, 2004a).
2 FGFR1c P252X mutants [plasma membrane] + 2 FGFR1c-binding FGFs [extracellular region] + HS [extracellular region] → FGFR1c P252X mutant dimers bound to FGFs [plasma membrane]
Where:
  FGFR1c P252X mutants = any of FGFR1c P252S, FGFR1c P252T, FGFR1-1 P252R
  FGFR1c-binding FGFs = any of FGF1, FGF2(143-288), FGF4, FGF5-1, FGF6, FGF8-1, FGF9, FGF17-1, FGF20, GalNAc-T178-FGF23(25-251)
  GalNAc-T178-FGF23(25-251): with O-(N-acetylamino)galactosyl-L-threonine at 178
  HS = heparan sulfate
  FGFR1c P252X mutant dimers bound to FGFs = complex of FGFR1c P252X mutant dimers, 2 FGFR1c-binding FGFs, HS
  FGFR1c P252X mutant dimers = any of FGFR1c P252S mutant dimer, FGFR1c S252T mutant dimer, FGFR1c P252R mutant dimer
  FGFR1c P252S mutant dimer = complex of 2 FGFR1c P252S
  FGFR1c S252T mutant dimer = complex of 2 FGFR1c P252T
  FGFR1c P252R mutant dimer = complex of 2 FGFR1-1 P252R
Evidence (PubMed): 14613973, 16140923, 15282208, 18056464, 7874169, 11121055
Followed by: step 2

(2) Autocatalytic phosphorylation of FGFR1c P252X mutant dimers
FGFR1 gain-of-function mutations at P252 that result in increased binding affinity to ligand are presumed to be phosphorylated on the same sites as the wild-type receptor, although this has not been demonstrated (Ibrahimi, 2004a).
FGFR1c P252X mutant dimers bound to FGFs [plasma membrane] + 16 ATP [cytosol] → 16 ADP [cytosol] + Activated FGFR1c P252X mutants [plasma membrane]
Enzyme or catalyst: FGFR1c P252X mutant dimers bound to FGFs [plasma membrane], protein tyrosine kinase activity (EC 2.7.10.2)
Where:
  Activated FGFR1c P252X mutants = complex of 2 FGFR1c-binding FGFs, HS, p-8Y-FGFR1c P252X dimers
  p-8Y-FGFR1c P252X dimers = any of p-8Y-FGFR1c P252S dimer, p-8Y-FGFR1c P252T dimer, p-8Y-FGFR1c P252R dimer
  p-8Y-FGFR1c P252S dimer = complex of 2 p-8Y-FGFR1c P252S
  p-8Y-FGFR1c P252S: with O4'-phospho-L-tyrosine at 463, O4'-phospho-L-tyrosine at 583, O4'-phospho-L-tyrosine at 585, O4'-phospho-L-tyrosine at 653, O4'-phospho-L-tyrosine at 654, O4'-phospho-L-tyrosine at 730, O4'-phospho-L-tyrosine at 766, O4'-phospho-L-tyrosine at 776
  p-8Y-FGFR1c P252T dimer = complex of 2 p-8Y-FGFR1c P252T
  p-8Y-FGFR1c P252T: with O4'-phospho-L-tyrosine at 463, O4'-phospho-L-tyrosine at 583, O4'-phospho-L-tyrosine at 585, O4'-phospho-L-tyrosine at 653, O4'-phospho-L-tyrosine at 654, O4'-phospho-L-tyrosine at 730, O4'-phospho-L-tyrosine at 766, O4'-phospho-L-tyrosine at 776
  p-8Y-FGFR1c P252R dimer = complex of 2 p-8Y-FGFR1-1 P252R
  p-8Y-FGFR1-1 P252R: with O4'-phospho-L-tyrosine at 463, O4'-phospho-L-tyrosine at 583, O4'-phospho-L-tyrosine at 585, O4'-phospho-L-tyrosine at 653, O4'-phospho-L-tyrosine at 654, O4'-phospho-L-tyrosine at 730, O4'-phospho-L-tyrosine at 766, O4'-phospho-L-tyrosine at 776
Evidence (PubMed): 14613973

(3) Dimerization of FGFR1 point mutants with enhanced kinase activity
Large scale genomic characterization of glioblastoma tumors has identified three point mutants in the kinase domain of FGFR1: N546K, R576W and K656E (Rand, 2005, TCGA, 2008), representing the first kinase domain point mutants identified in this gene in any cancer. These mutants are believed or have been shown to have enhanced kinase activity and to be able to function in a ligand-independent manner (Petiot, 2002; Lew, 2009; Raffioni, 1998, Rand, 2005; Hart, 2000)
2 FGFR1 mutants with enhanced kinase activity → FGFR1 mutant dimers with enhanced kinase activity
Location: plasma membrane
Where:
  FGFR1 mutants with enhanced kinase activity = any of FGFR1 K656E, FGFR1 N546K, FGFR1 R576W
  FGFR1 mutant dimers with enhanced kinase activity = any of FGFR1 K656E mutant dimer, FGFR1 N546K mutant dimer, FGFR1 R576W mutant dimer
  FGFR1 K656E mutant dimer = complex of 2 FGFR1 K656E
  FGFR1 N546K mutant dimer = complex of 2 FGFR1 N546K
  FGFR1 R576W mutant dimer = complex of 2 FGFR1 R576W
Evidence (PubMed): 12112473, 16186508, 18772890, 19224897, 10918587, 9857065
Followed by: step 4

(4) Autocatalytic phosphorylation of FGFR1 mutants with enhanced kinase activity
The three kinase domain mutants of FGFR1 that have been identified in glioblastoma are predicted or have been shown to result in enhanced kinase activity. The N546K (Rand, 2005) residue lies in a stretch of 9 amino acids that are conserved between all four FGFRs. Mutation of the paralogous residue in FGFR3 (N540K) has been shown to result in weak ligand-independent contstitutive activation in the autosomal disorder hypochodroplasia (Raffioni, 1998). In FGFR2 mutation of the paralogous residue to lysine has been identified in endometrial cancer and been shown to result in enhanced kinase activity (Dutt, 2008; Pollock, 2008); germline mutations at this site in FGFR2 are also associated with the development of Crouzon and Pfeiffer syndromes (Kan, 2002). The FGFR1 N546K mutations has accelerated rates of autophosphorylation and supports transformation when transfected into Rat-1 cells (Lew, 2009).
The FGFR1 K656E (TCGA, 2008) mutation is paralogous to activating mutations in FGFR3 kinase domain associated with the development of thanatophoric dysplasias (Tavormina, 1999; Bellus, 2000; Hart, 2000), and has itself been shown to activating when expressed in neural crest cells (Petiot, 2002).
The FGFR1 R576W (Rand, 2005) mutation increases the hydrophobicity of the receptor, and is postulated to enhance protein-protein interactions and thereby increase the likelihood of autophosphorylation of adjacent tyrosine residues, although this has not been explicitly demonstrated.
FGFR1 mutant dimers with enhanced kinase activity [plasma membrane] + 16 ATP [cytosol] → Activated FGFR1 mutant dimers with enhanced kinase activity [plasma membrane] + 16 ADP [cytosol]
Enzyme or catalyst: FGFR1 mutant dimers with enhanced kinase activity [plasma membrane], protein tyrosine kinase activity (EC 2.7.10.2)
Where:
  Activated FGFR1 mutant dimers with enhanced kinase activity = any of p-8Y-FGFR1 K656E dimer, p-8Y-FGFR1 N546K dimer, p-8Y-FGFR1 R576W dimer
  p-8Y-FGFR1 K656E dimer = complex of 2 p-8Y-FGFR1 K656E
  p-8Y-FGFR1 K656E: with O4'-phospho-L-tyrosine at 766, O4'-phospho-L-tyrosine at 463, O4'-phospho-L-tyrosine at 583, O4'-phospho-L-tyrosine at 585, O4'-phospho-L-tyrosine at 653, O4'-phospho-L-tyrosine at 654, O4'-phospho-L-tyrosine at 730, O4'-phospho-L-tyrosine at 776
  p-8Y-FGFR1 N546K dimer = complex of 2 p-8Y-FGFR1 N546K
  p-8Y-FGFR1 N546K: with O4'-phospho-L-tyrosine at 766, O4'-phospho-L-tyrosine at 463, O4'-phospho-L-tyrosine at 583, O4'-phospho-L-tyrosine at 585, O4'-phospho-L-tyrosine at 653, O4'-phospho-L-tyrosine at 654, O4'-phospho-L-tyrosine at 730, O4'-phospho-L-tyrosine at 776
  p-8Y-FGFR1 R576W dimer = complex of 2 p-8Y- FGFR1 R576W
  p-8Y- FGFR1 R576W: with O4'-phospho-L-tyrosine at 766, O4'-phospho-L-tyrosine at 463, O4'-phospho-L-tyrosine at 583, O4'-phospho-L-tyrosine at 585, O4'-phospho-L-tyrosine at 653, O4'-phospho-L-tyrosine at 654, O4'-phospho-L-tyrosine at 730, O4'-phospho-L-tyrosine at 776
Evidence (PubMed): 10053006, 12112473, 16186508, 18552176, 18772890, 17525745, 19224897, 10918587, 11781872, 9857065

Genes (11): FGF1, FGF17, FGF2, FGF20, FGF23, FGF4, FGF5, FGF6, FGF8, FGF9, FGFR1